OptFlux repository model AraGEM: Cysteine metabolism
Organism: Arabidopsis thaliana
12 reactions and 20 genes.

- L-Serine_c + Acetyl-CoA -> O-Acetyl-L-serine + CoA_c in the cytosol. serine O-acetyltransferase, putative (EC 2.3.1.30), encoded by SERAT2;1 or SERAT1;1.
- O-Acetyl-L-serine + Hydrogen sulfide_c -> L-Cysteine + Acetate_c in the cytosol. pyridoxal-5'-phosphate-dependent enzyme, beta family protein (EC 2.5.1.65), no gene assigned.
- L-Cysteine + H2O_c -> Hydrogen sulfide_c + Pyruvate_c + NH3_c in the cytosol. cystathionine beta-lyase, chloroplast / beta-cystathionase / cysteine lyase (CBL) (EC 4.4.1.1), no gene assigned.
- ATP_c + L-Cysteine + tRNA(Cys)_c -> AMP_c + Pyrophosphate_c + L-Cysteinyl-tRNA(Cys)_c in the cytosol. tRNA synthetase class I (C) family protein (EC 6.1.1.16), encoded by SYCO ARATH or AT3G56300 or AT5G38830.
- O-Acetyl-L-serine + Thiosulfate -> S-Sulfo-L-cysteine + Acetate_c in the cytosol. pyridoxal-5'-phosphate-dependent enzyme, beta family protein (EC 2.5.1.47, 2.5.1.48), encoded by AT1G55880 or OASB or MTO1 or CS26 or CYSD1 or OASA2 or CYSC1 or DES1.
- O-Acetyl-L-serine + Thiosulfate + Thioredoxin + H+_c -> L-Cysteine + Sulfite + Oxidized thioredoxin + Acetate_c in the cytosol. pyridoxal-5'-phosphate-dependent enzyme, beta family protein (EC 2.5.1.49), no gene assigned.
- L-Cystine + H2O_c -> Pyruvate_c + NH3_c + Thiocysteine in the cytosol. cystathionine beta-lyase, chloroplast / beta-cystathionase / cysteine lyase (CBL) (EC 4.4.1.1), no gene assigned.
- 2-Aminoacrylate + 3'-Phosphoadenylyl sulfate -> L-Cysteate + Adenosine 3',5'-bisphosphate in the cytosol. steroid sulfotransferase, putative (EC 2.8.2.-), encoded by SOT12.
- L-Cysteate + 2-Oxoglutarate_c <-> 3-Sulfopyruvate + Glutamate in the cytosol. aspartate aminotransferase, cytoplasmic isozyme 2 / transaminase A (ASP4) (EC 2.6.1.1), encoded by ASP4 or ASP1 or ASP5 or ASP3 or ASP2.
- Mercaptopyruvate + Glutamate -> L-Cysteine + 2-Oxoglutarate_c in the cytosol. aspartate aminotransferase, cytoplasmic isozyme 2 / transaminase A (ASP4) (EC 2.6.1.1), encoded by ASP4 or ASP1 or ASP5 or ASP3 or ASP2.
- 3-Sulfino-L-alanine + 2-Oxoglutarate_c -> 3-Sulfinylpyruvate + Glutamate in the cytosol. aspartate aminotransferase, cytoplasmic isozyme 2 / transaminase A (ASP4) (EC 2.6.1.1), encoded by ASP4 or ASP1 or ASP5 or ASP3 or ASP2.
- Mercaptopyruvate + NADH -> 3-Mercaptolactate + NAD+ in the cytosol. L-lactate dehydrogenase, putative (EC 1.1.1.27), encoded by AT4G17260.